Drug group: Ralimetinib
KEGG drug group DG01847

Members
  D10658  Ralimetinib (USAN/INN)
  D10659  Ralimetinib mesylate (USAN)
